Milrinone
Mus musculus, Comparative Toxicogenomics Database, MeSH D020105

Interactions in context:
- Milrinone inhibits the reaction [NOS1 gene mutant form results in decreased secretion of REN1 protein] (PMID 20651700)

Effects on cell and tissue processes:
- Milrinone results in decreased cell population proliferation, in Femoral Artery, Myocytes, Smooth Muscle (PMID 9920514)
- Milrinone results in decreased glomerular filtration, in Juxtaglomerular Apparatus (PMID 20651700)
